Curated chemical-gene interactions, Comparative Toxicogenomics Database
Organism: Rattus norvegicus

Effects on cell and tissue processes:
- the compound inhibits the reaction [2,3,5,6-tetrafluoro-4-methylbenzyl (Z)-(1RS)-cis-3-(2-chloro-3,3,3-trifluoroprop-1-enyl)-2,2-dimethylcyclopropanecarboxylate results in decreased negative regulation of voltage-gated sodium channel activity], in Pituitary Gland, Cell Line, Tumor (PMID 29306026)
- the compound inhibits the reaction [2,3,5,6-tetrafluoro-4-methylbenzyl (Z)-(1RS)-cis-3-(2-chloro-3,3,3-trifluoroprop-1-enyl)-2,2-dimethylcyclopropanecarboxylate results in increased positive regulation of voltage-gated sodium channel activity], in Pituitary Gland, Cell Line, Tumor (PMID 29306026)
- the compound inhibits the reaction [Arsenic Trioxide results in increased regulation of ventricular cardiac muscle cell action potential], in Heart Ventricles, Muscle Cells (PMID 28521025)
- the compound inhibits the reaction [picaridin affects regulation of voltage-gated sodium channel activity], in Somatotrophs, Cell Line, Tumor (PMID 36077093)

Compound: Ranolazine (MeSH D000069458)
